Enzyme: cathepsin S
EC 3.4.22.27
Class: Hydrolases > Acting on peptide bonds (peptidases) > Cysteine endopeptidases

## Reaction
  Similar to cathepsin L, but with much less activity on Z-Phe-Arg!NHMec, and more activity on the Z-Val-Val-Arg! compound

## Comment
  A lysosomal cysteine endopeptidase that is unusual amongst such enzymes for its stability to neutral pH. In peptidase family C1 (papain family)

## Orthologs
  cathepsin S (CTSS, K01368): human CTSS

## History
  EC 3.4.22.27 created 1992

## References
  Turnsek T et al. Acid sulphydryl protease from calf lymph nodes. Biochim Biophys Acta 403:514-20 (1975) PMID:1182153
  Bromme D et al. The specificity of bovine spleen cathepsin S. A comparison with rat liver cathepsins L and B. Biochem J 264:475-81 (1989) PMID:2604727
  Kirschke H et al. Cathepsin S from bovine spleen. Purification, distribution, intracellular localization and action on proteins. Biochem J 264:467-73 (1989) PMID:2690828
